COS2 (SGD:S000000506)
GO-CAM causal activity model. Organism: Saccharomyces cerevisiae S288C.

Annotated activities:
- COS2 has no recorded molecular function [GO_REF:0000015]
- COS2 acts in protein transport to vacuole involved in ubiquitin-dependent protein catabolic process via the multivesicular body sorting pathway [PMID 25942624]
Other statements:
- COS2 (located in endosome) [PMID 25942624]
- COS2 (located in fungal-type vacuole) [PMID 14562095]